Pathway figure: Molecular mechanisms of ferroptosis and key regulatory pathways
Paper: The Ferroptosis–Mitochondrial Axis in Depression: Unraveling the Feedforward Loop of Oxidative Stress, Metabolic Homeostasis Dysregulation, and Neuroinflammation. Xu Liu, et al. Antioxidants (Basel). 2025 May;14(5). PMC12108521, F1
Text mining of the figure suggests these Homo sapiens genes: STEAP3, GPX4, ACSL4, LPCAT3

Caption: Molecular mechanisms of ferroptosis and key regulatory pathways. This figure systematically elucidates the core driving mechanism of ferroptosis and its inhibitory regulatory network: iron overload catalyzes the lipid peroxidation process of polyunsaturated fatty acids (PUFAs) via the Fenton reaction, in which ACSL4/LPCAT3-mediated PUFA-CoA esterification and phospholipid membrane incorporation are critical for initiation (left). System Xc—the GSH-GPX4 antioxidant axis maintains oxidative homeostasis by reducing lipid peroxides (right). Important inhibitory pathways include the FSP1/CoQ10H2 axis to neutralize lipid free radicals via the ubiquinone regeneration system and the BH4 metabolic pathway to synergistically regulate oxidative stress. The nodes labeled in the figure (e.g., GPX4, FSP1, etc.) are potential therapeutic targets, and their network of interactions provides a molecular basis for ferroptosis-related disease intervention
